Reaction: H2O + 12(13)-EpOME <-> 12,13-DHOME (SABIO-RK)

Caenorhabditis elegans: soluble epoxide hydrolase (EC 3.3.2.10), ceeh-1 (G5EBI4). Source: Identification of two epoxide hydrolases in Caenorhabditis elegans that metabolize mammalian lipid signaling molecules (PMID 18267101).
  H2O + 12(13)-EpOME => 12,13-DHOME; rate law Michaelis-Menten; recombinant; pH 7.4, 30 °C; Km(12(13)-EpOME) 1.14e-05 ± 5.1e-06 M, kcat 0.11 ± 0.022 s^-1, kcat/Km(12(13)-EpOME) 9600 M^-1 s^-1
Caenorhabditis elegans: soluble epoxide hydrolase (EC 3.3.2.10), ceeh-2 (G5EDL5). Source: Identification of two epoxide hydrolases in Caenorhabditis elegans that metabolize mammalian lipid signaling molecules (PMID 18267101).
  H2O + 12(13)-EpOME => 12,13-DHOME; rate law Michaelis-Menten; recombinant; pH 7.4, 30 °C; kcat/Km(12(13)-EpOME) 1000 M^-1 s^-1, kcat 0.002 ± 0.0004 s^-1, Km(12(13)-EpOME) 1.9e-06 ± 7.2e-07 M